Terpenoid biosynthesis in Cannabis sativa (Hemp) (Marijuana)

Class: Secondary metabolite biosynthesis

Member: Hexanoyl-CoA synthase, gene AAE1, UniProt H9A1V3, EC 6.2.1.-
  hexanoate + ATP + CoA => hexanoyl-CoA + AMP + diphosphate [RHEA:43740] PMID:22353623
  Cofactors: Mg(2+)
  Regulation: Inhibited by high CoA concentrations.
  Location: Cytoplasm, cytosol. Membrane; Single-pass membrane protein
  Function: Involved in the biosynthesis of cannabinoid-related terpenophenolic natural products, which have pharmacological activity (PubMed:22353623). Acyl-activating enzyme that catalyzes the conversion of hexanoic acid to hexanoyl-CoA, precursor of the cannabinoid pathway (PubMed:22353623). Can also activate other fatty acids including heptanoate, octanoate and nonanoate (PubMed:22353623).
  Evidence for the pathway: curator inference (PMID:30468448)
Member: Cannabichromenic acid synthase, gene CBCAS, UniProt Q33DQ2, EC 1.21.99.-
  cannabigerolate + A => cannabichromenate + AH2 [RHEA:60432] PMID:9862135
  cannabinerolate + A => cannabichromenate + AH2 [RHEA:66904] PMID:9862135
  Cofactors: FAD
  Regulation: Inhibited by hydrogen peroxide H(2)O(2) and FMN (PubMed:9862135). Completely repressed activity by Hg(2+) (PubMed:9862135).
  Evidence for the pathway: curator inference (PMID:30468448)
Member: Cannabidiolic acid synthase, gene CBDAS, UniProt A6P6V9, EC 1.21.3.8
  cannabigerolate + O2 => cannabidiolate + H2O2 [RHEA:34411] PMID:17544411, PMID:8663284
  Cofactors: FAD
  Regulation: Inhibited by Hg(2+).
  Location: Secreted. Secreted, extracellular space, apoplast
  Evidence for the pathway: curator inference (PMID:30468448)
Member: Geranylpyrophosphate:olivetolate geranyltransferase, chloroplastic, gene GOT, UniProt A0A455ZJC3, EC 2.5.1.102
  olivetolate + (2E)-geranyl diphosphate => cannabigerolate + diphosphate [RHEA:34127] PMID:30814733, PMID:9607329
  Cofactors: Mg(2+)
  Location: Plastid, chloroplast membrane; Multi-pass membrane protein
  Evidence for the pathway: curator inference (PMID:30468448)
Member: Olivetolic acid cyclase, gene OAC, UniProt I6WU39, EC 4.4.1.26
  3,5,7-trioxododecanoyl-CoA => olivetolate + CoA + H(+) [RHEA:34123] PMID:22802619, PMID:26783002
  Location: Cytoplasm
  Function: Involved in the biosynthesis of cannabinoid-related terpenophenolic natural products, which have pharmacological activity (PubMed:22802619). Polyketide cyclase which functions in concert with OLS/TKS to form olivetolic acid (PubMed:22802619, PubMed:26783002). Has no intrinsic polyketide synthase activity and requires the presence of OLS to produce olivetolic acid (PubMed:22802619).
  Evidence for the pathway: curator inference (PMID:30468448)
Member: 3,5,7-trioxododecanoyl-CoA synthase, gene OLS, UniProt B1Q2B6, EC 2.3.1.206, 4.4.1.-
  hexanoyl-CoA + 3 malonyl-CoA + 3 H(+) => 3,5,7-trioxododecanoyl-CoA + 3 CO2 + 3 CoA [RHEA:34119] PMID:19454282, PMID:19581347
  3,5,7-trioxododecanoyl-CoA => olivetol + CO2 + CoA [RHEA:20261] PMID:19454282
  Function: Involved in the biosynthesis of cannabinoid-related terpenophenolic natural products, which have pharmacological activity (PubMed:18323613, PubMed:19454282, PubMed:19581347, PubMed:22802619). Polyketide synthase responsible for olivetol biosynthesis, from a C(12)-polyketide, probably 3,5,7-trioxododecanoyl-CoA (PubMed:19454282, Ref.3). Catalyzes the first step in the cannabinoid biosynthetic pathway. The preferred substrate is hexanoyl-CoA, but also accepts CoA esters with C4 to C8 aliphatic side chains (PubMed:19454282). When using malonyl-CoA and hexanoyl-CoA as substrates, produces undetermined compounds distinct form olivetol or olivetolic acid (PubMed:19581347) that could be hexanoyl triacetic acid lactone (HTAL) (PubMed:18323613) and pentyl diacetic acid lactone (PDAL) (PubMed:22802619). Produces olivetolic acid when acting in concert with olivetolic acid cyclase (OAC).
  Evidence for the pathway: curator inference (PMID:30468448)
Member: 3,5,7-trioxododecanoyl-CoA synthase PKSG4, gene PKSG4, UniProt F1LKH8, EC 2.3.1.206
  hexanoyl-CoA + 3 malonyl-CoA + 3 H(+) => 3,5,7-trioxododecanoyl-CoA + 3 CO2 + 3 CoA [RHEA:34119]
  Location: Cytoplasm
  Function: Polyketide synthase responsible for the biosynthesis of secondary metabolites.
  Evidence for the pathway: by similarity
Member: Tetrahydrocannabinolic acid synthase, gene THCAS, UniProt Q8GTB6, EC 1.21.3.7
  cannabigerolate + O2 => Delta(9)-tetrahydrocannabinolate + H2O2 [RHEA:34135] PMID:15190053, PMID:17669365
  Cofactors: FAD
  Regulation: Inhibited by Hg(2+).
  Location: Secreted. Secreted, extracellular space, apoplast
  Function: Oxidoreductase involved in the biosynthesis of cannabinoids-related terpenophenolic natural products, which have pharmacological activity (PubMed:15190053, PubMed:17669365, Ref.4). Catalyzes the oxidative cyclization of the monoterpene moiety in cannabigerolic acid (CBGA), producing delta(9)-tetrahydrocannabinolate (THCA), the major cannabioid in drug-type Cannabis plants (PubMed:15190053, PubMed:17669365, Ref.4). Can also use cannabinerolic acid as substrate, but not cannabigerol or cannabinerol (PubMed:15190053, PubMed:17669365, Ref.4).
  Evidence for the pathway: curator inference (PMID:30468448)
Member: (-)-limonene synthase TPS1, chloroplastic, gene TPS1, UniProt A7IZZ1, EC 4.2.3.16, 4.2.3.121, 4.2.3.122, 4.2.3.20, 4.2.3.15, 4.2.3.113
  (2E)-geranyl diphosphate => (4S)-limonene + diphosphate [RHEA:12869] PMID:31138625
  (2E)-geranyl diphosphate => terpinolene + diphosphate [RHEA:25500] PMID:31138625
  (2E)-geranyl diphosphate => (1R,5R)-alpha-pinene + diphosphate [RHEA:32575] PMID:31138625
  (2E)-geranyl diphosphate => (1R,5R)-beta-pinene + diphosphate [RHEA:32579] PMID:31138625
  (2E)-geranyl diphosphate => beta-myrcene + diphosphate [RHEA:16965] PMID:31138625
  (2E)-geranyl diphosphate => (4R)-limonene + diphosphate [RHEA:10940] PMID:31138625
  Cofactors: Mg(2+), Mn(2+), K(+)
  Location: Plastid, chloroplast
  Function: Involved in monoterpene (C10) olefins biosynthesis, constituants of cannabinoids and terpenoids-rich resins (PubMed:31138625, Ref.1). Catalyzes mainly the conversion of (2E)-geranyl diphosphate to (-)-limonene, and also produces minor products such as (+)-limonene, (+)-alpha-pinene, terpinolene, (+)-beta-pinene and beta-myrcene (PubMed:31138625, Ref.1).
  Evidence for the pathway: experimental (PMID:31138625)
Member: (Z)-beta-ocimene synthase TPS13PK, chloroplastic, gene TPS13PK, UniProt A0A1V0QSG1, EC 4.2.3.228
  (2E)-geranyl diphosphate => (Z)-beta-ocimene + diphosphate [RHEA:68824] PMID:28355238
  Cofactors: Mg(2+)
  Location: Plastid, chloroplast
  Evidence for the pathway: experimental (PMID:28355238)
Member: Beta-myrcene synthase TPS15CT, gene TPS15CT, UniProt A0A4Y5QWK5, EC 4.2.3.15
  (2E)-geranyl diphosphate => beta-myrcene + diphosphate [RHEA:16965] PMID:31138625
  Cofactors: Mg(2+), Mn(2+)
  Location: Plastid, chloroplast
  Function: Involved in monoterpene (C10) olefins biosynthesis, constituants of cannabinoids and terpenoids-rich resins (PubMed:31138625). Catalyzes strictly the conversion of (2E)-geranyl diphosphate to beta-myrcene (PubMed:31138625).
  Evidence for the pathway: experimental (PMID:31138625)
Member: Germacrene B synthase TPS16CC, gene TPS16CC, UniProt A0A4Y5L9K3, EC 4.2.3.71
  (2E,6E)-farnesyl diphosphate => (1E,4E)-germacrene B + diphosphate [RHEA:25444] PMID:31138625
  Cofactors: Mg(2+), Mn(2+)
  Function: Involved in sesquiterpene olefins biosynthesis, constituants of cannabinoids and terpenoids-rich resins (PubMed:31138625). Catalyzes mainly the conversion of (2E)-farnesyl diphosphate to germacrene B, which is spontaneously converted to gamma-elemene as a thermal degradation product (PubMed:31138625).
  Evidence for the pathway: by similarity
Member: (E)-nerolidol synthase TPS18VF, gene TPS18VF, UniProt A0A4Y5QWA6, EC 4.2.3.-, 4.2.3.25
  (2E,6E)-farnesyl diphosphate + H2O => (6E)-nerolidol + diphosphate [RHEA:56984] PMID:31138625
  (2E)-geranyl diphosphate + H2O => (S)-linalool + diphosphate [RHEA:24116] PMID:31138625
  Cofactors: Mg(2+), Mn(2+)
  Function: Involved in sesquiterpene olefins biosynthesis, constituants of cannabinoids and terpenoids-rich resins (PubMed:31138625). Catalyzes primarily the conversion of (2E)-farnesyl diphosphate to (E)-nerolidol, and the conversion of (2E)-geranyl diphosphate to (+)linalool (PubMed:31138625).
  Evidence for the pathway: experimental (PMID:31138625)
Member: (E)-nerolidol synthase TPS18VF, gene TPS19BL, UniProt A0A4Y5QZ62, EC 4.2.3.-, 4.2.3.26, 4.2.3.25
  (2E,6E)-farnesyl diphosphate + H2O => (6E)-nerolidol + diphosphate [RHEA:56984] PMID:31138625
  (2E)-geranyl diphosphate + H2O => (R)-linalool + diphosphate [RHEA:15809] PMID:31138625
  (2E)-geranyl diphosphate + H2O => (S)-linalool + diphosphate [RHEA:24116] PMID:31138625
  Cofactors: Mg(2+), Mn(2+)
  Function: Involved in sesquiterpene olefins biosynthesis, constituants of cannabinoids and terpenoids-rich resins (PubMed:31138625). Catalyzes primarily the conversion of (2E)-farnesyl diphosphate to (E)-nerolidol, and the conversion of (2E)-geranyl diphosphate to (+)linalool and (-)linalool (PubMed:31138625).
  Evidence for the pathway: experimental (PMID:31138625)
Member: (-)-limonene synthase TPS1FN, chloroplastic, gene TPS1FN, UniProt A0A1V0QSF9, EC 4.2.3.16, 4.2.3.121, 4.2.3.-
  (2E)-geranyl diphosphate => (4S)-limonene + diphosphate [RHEA:12869] PMID:28355238
  (2E)-geranyl diphosphate => (1R,5R)-alpha-pinene + diphosphate [RHEA:32575] PMID:28355238
  (2E)-geranyl diphosphate => sabinene + diphosphate [RHEA:68636] PMID:28355238
  Cofactors: Mg(2+), Mn(2+)
  Location: Plastid, chloroplast
  Function: Involved in monoterpene (C10) olefins biosynthesis, constituants of cannabinoids and terpenoids-rich resins (PubMed:28355238). Catalyzes mainly the conversion of (2E)-geranyl diphosphate to (-)-limonene, and also produces minor products such as (+)-alpha-pinene and sabinene (PubMed:28355238).
  Evidence for the pathway: experimental (PMID:28355238)
Member: (+)-alpha-pinene synthase TPS2, chloroplastic, gene TPS2, UniProt A7IZZ2, EC 4.2.3.121, 4.2.3.122, 4.2.3.16, 4.2.3.15
  (2E)-geranyl diphosphate => (1R,5R)-alpha-pinene + diphosphate [RHEA:32575]
  (2E)-geranyl diphosphate => (1R,5R)-beta-pinene + diphosphate [RHEA:32579]
  (2E)-geranyl diphosphate => (4S)-limonene + diphosphate [RHEA:12869]
  (2E)-geranyl diphosphate => beta-myrcene + diphosphate [RHEA:16965]
  Cofactors: Mg(2+), Mn(2+), K(+)
  Location: Plastid, chloroplast
  Function: Involved in monoterpene (C10) olefins biosynthesis, constituants of cannabinoids and terpenoids-rich resins (Ref.1). Catalyzes mainly the conversion of (2E)-geranyl diphosphate to (+)-alpha-pinene, and also produces minor products such as (-)-limonene, (+)-beta-pinene and beta-myrcene (Ref.1).
  Evidence for the pathway: experimental
Member: Hedycaryol synthase TPS20CT, gene TPS20CT, UniProt A0A4Y5QVX6, EC 4.2.3.174
  (2E,6E)-farnesyl diphosphate + H2O => (2E,6E)-hedycaryol + diphosphate [RHEA:54056] PMID:31138625
  Cofactors: Mg(2+), Mn(2+)
  Function: Involved in sesquiterpene olefins biosynthesis, constituants of cannabinoids and terpenoids-rich resins (PubMed:31138625). Catalyzes primarily the conversion of (2E)-farnesyl diphosphate to hedycaryol, which is spontaneously converted to elemol as a thermal degradation product (PubMed:31138625).
  Evidence for the pathway: experimental (PMID:31138625)
Member: (+)-alpha-pinene synthase TPS2FN, gene TPS2FN, UniProt A0A1V0QSH2, EC 4.2.3.121, 4.2.3.16, 4.2.3.-
  (2E)-geranyl diphosphate => (1R,5R)-alpha-pinene + diphosphate [RHEA:32575] PMID:28355238
  (2E)-geranyl diphosphate => (4S)-limonene + diphosphate [RHEA:12869] PMID:28355238
  (2E)-geranyl diphosphate => sabinene + diphosphate [RHEA:68636] PMID:28355238
  (2E)-geranyl diphosphate => beta-phellandrene + diphosphate [RHEA:25504] PMID:28355238
  (2E)-geranyl diphosphate => camphene + diphosphate [RHEA:80391] PMID:28355238
  (2E)-geranyl diphosphate => isoterpinolene + diphosphate [RHEA:80395] PMID:28355238
  Cofactors: Mg(2+), Mn(2+)
  Evidence for the pathway: experimental (PMID:28355238)
Member: Alpha-terpinene synthase TPS33PK, chloroplastic, gene TPS33PK, UniProt A0A1V0QSF4, EC 4.2.3.115, 4.2.3.114
  (2E)-geranyl diphosphate => alpha-terpinene + diphosphate [RHEA:32563] PMID:28355238
  (2E)-geranyl diphosphate => gamma-terpinene + diphosphate [RHEA:32559] PMID:28355238
  Cofactors: Mg(2+), Mn(2+)
  Location: Plastid, chloroplast
  Evidence for the pathway: experimental (PMID:28355238)
Member: Myrcene synthase TPS3FN, chloroplastic, gene TPS3FN, UniProt A0A1V0QSF8, EC 4.2.3.15
  (2E)-geranyl diphosphate => beta-myrcene + diphosphate [RHEA:16965] PMID:28355238
  Cofactors: Mg(2+), Mn(2+)
  Location: Plastid, chloroplast
  Evidence for the pathway: experimental (PMID:28355238)
Member: Allo-aromadendrene synthase TPS4FN, gene TPS4FN, UniProt A0A1V0QSG6, EC 4.2.3.-, 4.2.3.104, 4.2.3.15, 4.2.3.73
  (2E,6E)-farnesyl diphosphate => alpha-humulene + diphosphate [RHEA:31895] PMID:28355238
  (2E,6E)-farnesyl diphosphate => (+)-valencene + diphosphate [RHEA:29511] PMID:28355238
  (2E)-geranyl diphosphate => beta-myrcene + diphosphate [RHEA:16965] PMID:28355238
  (2E,6E)-farnesyl diphosphate => allo-aromadendrene + diphosphate [RHEA:67400] PMID:28355238
  (2E,6E)-farnesyl diphosphate + H2O => palustrol + diphosphate [RHEA:80399] PMID:28355238
  Cofactors: Mg(2+), Mn(2+)
  Function: Involved in sesquiterpene olefins biosynthesis, constituants of cannabinoids and terpenoids-rich resins (PubMed:28355238). Catalyzes mainly the conversion of (2E)-farnesyl diphosphate to allo-aromadendrene, and also produces minor products such as alpha-humulene, valencene and palustrol (PubMed:28355238). Can also use (2E)-geranyl diphosphate as substrate with low efficiency, producing minor amounts of myrcene (PubMed:28355238).
  Evidence for the pathway: experimental (PMID:28355238)
Member: Myrcene synthase TPS5FN, gene TPS5FN, UniProt A0A1V0QSG0, EC 4.2.3.15, 4.2.3.121, 4.2.3.16, 4.2.3.-, 4.2.3.113
  (2E)-geranyl diphosphate => beta-myrcene + diphosphate [RHEA:16965] PMID:28355238
  (2E)-geranyl diphosphate => (1R,5R)-alpha-pinene + diphosphate [RHEA:32575] PMID:28355238
  (2E)-geranyl diphosphate => sabinene + diphosphate [RHEA:68636] PMID:28355238
  (2E)-geranyl diphosphate => (4S)-limonene + diphosphate [RHEA:12869] PMID:28355238
  (2E)-geranyl diphosphate => terpinolene + diphosphate [RHEA:25500] PMID:28355238
  (2E)-geranyl diphosphate => camphene + diphosphate [RHEA:80391] PMID:28355238
  Cofactors: Mg(2+), Mn(2+)
  Evidence for the pathway: experimental (PMID:28355238)
Member: (E)-beta-ocimene synthase TPS6FN, gene TPS6FN, UniProt A0A1V0QSH1, EC 4.2.3.106, 4.2.3.228
  (2E)-geranyl diphosphate => (E)-beta-ocimene + diphosphate [RHEA:32691] PMID:28355238
  (2E)-geranyl diphosphate => (Z)-beta-ocimene + diphosphate [RHEA:68824] PMID:28355238
  Cofactors: Mg(2+), Mn(2+)
  Function: Involved in monoterpene (C10) olefins biosynthesis, constituants of cannabinoids and terpenoids-rich resins (PubMed:28355238). Catalyzes mainly the conversion of (2E)-geranyl diphosphate to (E)-beta-ocimene, and also produces minor products such as (Z)-beta-ocimene (PubMed:28355238).
  Evidence for the pathway: experimental (PMID:28355238)
Member: Delta-selinene synthase TPS7FN, gene TPS7FN, UniProt A0A1V0QSF6, EC 4.2.3.-, 4.2.3.16, 4.2.3.15
  (2E,6E)-farnesyl diphosphate => delta-selinene + diphosphate [RHEA:25440] PMID:28355238
  (2E)-geranyl diphosphate => beta-myrcene + diphosphate [RHEA:16965] PMID:28355238
  (2E)-geranyl diphosphate => (4S)-limonene + diphosphate [RHEA:12869] PMID:28355238
  (2E,6E)-farnesyl diphosphate + H2O => selina-6-en-4-ol + diphosphate [RHEA:80403] PMID:28355238
  Cofactors: Mg(2+), Mn(2+)
  Function: Involved in sesquiterpene olefins biosynthesis, constituants of cannabinoids and terpenoids-rich resins (PubMed:28355238). Catalyzes mainly the conversion of (2E)-farnesyl diphosphate to delta-selinene, and also produces minor products such as selina-6-en-4-ol (PubMed:28355238). Can also use (2E)-geranyl diphosphate as substrate with low efficiency, producing minor amounts of myrcene and limonene (PubMed:28355238).
  Evidence for the pathway: experimental (PMID:28355238)
Member: Valencene synthase TPS8FN, gene TPS8FN, UniProt A0A1V0QSF3, EC 4.2.3.73, 4.2.3.16, 4.2.3.-, 4.2.3.15
  (2E,6E)-farnesyl diphosphate => (+)-valencene + diphosphate [RHEA:29511] PMID:28355238
  (2E)-geranyl diphosphate => (4S)-limonene + diphosphate [RHEA:12869] PMID:28355238
  (2E)-geranyl diphosphate => beta-myrcene + diphosphate [RHEA:16965] PMID:28355238
  (2E,6E)-farnesyl diphosphate + H2O => gamma-eudesmol + diphosphate [RHEA:80407] PMID:28355238
  Cofactors: Mg(2+), Mn(2+)
  Evidence for the pathway: experimental (PMID:28355238)
Member: Beta-caryophyllene synthase TPS9FN, gene TPS9FN, UniProt A0A7J6HK32, EC 4.2.3.57, 4.2.3.104
  (2E,6E)-farnesyl diphosphate => (-)-(E)-beta-caryophyllene + diphosphate [RHEA:28294] PMID:28355238
  (2E,6E)-farnesyl diphosphate => alpha-humulene + diphosphate [RHEA:31895] PMID:28355238
  Cofactors: Mg(2+), Mn(2+)
  Function: Involved in sesquiterpene olefins biosynthesis, constituants of cannabinoids and terpenoids-rich resins (PubMed:28355238). Catalyzes mainly the conversion of (2E)-farnesyl diphosphate to beta-caryophyllene and alpha-humulene (PubMed:28355238). Can also use (2E)-geranyl diphosphate as substrate with low efficiency (PubMed:28355238).
  Evidence for the pathway: experimental (PMID:28355238)
